Organism: Homo sapiens
Source: CORUM
Cell line: HCT116 cells
Purification: anti bait coimmunoprecipitation; chromatin immunoprecipitation assay
Reference: PMID 15910003

Subunits (6):
- ORC6 (origin recognition complex subunit 6): Origin recognition complex subunit 6
- XRCC5 (X-ray repair cross complementing 5): X-ray repair cross-complementing protein 5
- ORC4 (origin recognition complex subunit 4): Origin recognition complex subunit 4
- XRCC6 (X-ray repair cross complementing 6): X-ray repair cross-complementing protein 6
- ORC2 (origin recognition complex subunit 2): Origin recognition complex subunit 2
- ORC3 (origin recognition complex subunit 3): Origin recognition complex subunit 3

Complex: Ku-ORC complex
Ku associates specifically with DNA replication origins in vivo in a cell cycle dependent manner, its association being maximal in late G1 phase and decreasing as cells enter S phase (PMID:11694575).
Functions: DNA binding; DNA replication origin binding; ATP binding; chromosome; pre-replicative complex assembly involved in nuclear cell cycle DNA replication
